Mechanisms involved in the capacitation process of human sperm
A special perspective on human fertilization: The role of sperm capacitation proteins and channels: A narrative review. Nasrin Malverdi, et al. Int J Reprod Biomed. 2025 Nov;23(11). PMC12883011, F1

Mechanisms involved in the capacitation process of human sperm. Capacitation includes some processes such as calcium influx, bicarbonate influx, and sodium influx, as well as chlorine efflux, which result in the activation of the pathway of cAMP, PKA, and tyrosine residue phosphorylation, as well as cholesterol efflux and clustering of (GM1) monosialotetrahexosylganglioside. ENaC: Epithelial sodium channel, ABHD2: Alpha/beta hydrolase domain-containing protein 2, sAC: Soluble adenylyl cyclase. The figure was created by Adobe illustrator 2024
